Automatic matches of the figure's words to Homo sapiens gene names (unchecked): DLL4, RUNX2, SOX9, NRP2, NRP1, TWIST2, MMP9, MMP3, MMP1, NOS2, ADAMTS4, MMP13, PTGS2

Caption: HIF/VEGF pathway. (A) Bone angiogenesis. VEGF is mediated by HIF-1 and HIF-2 to bone-specific ECs, type H, to promote bone angiogenesis. VEGF–Notch–Noggin pathway underscores the coupling that exists between angiogenesis and osteogenesis. (B) Chondrogenesis. VEGF binds to its receptors, NRP1 and NRP2, on the surface of chondrocytes. HIF-1 up-regulates Sox-9 and modifies COII after translation to promote cartilage homeostasis. (C) HIF-2 directly regulates catabolic factors to destroy cartilage in osteoarthritis. (D) Endochondral bone formation. HIF-1 and HIF-2 stimulate the expression of VEGF to promote the formation of the POCs and SOCs and mediate endochondral bone formation. (E) Regulation of bone mass by HIF-2. HIF-2 inhibits osteoblastic differentiation and mineralization. (F) Skeletal repair. HIF-1–VEGF–PlGF pathway plays a significant role in the process of fracture repair.
Paper: Hypoxia-Inducible Factors Signaling in Osteogenesis and Skeletal Repair. Qiuyue Qin, et al. Int J Mol Sci. 2022 Oct;23(19):11201. PMC9569554, F2
Pathway figure: Hypoxia-Inducible Factors Signaling in Osteogenesis and Skeletal Repair
